Relations of Homo sapiens SLC26A3 in Recon X, through Pathway Commons
The pairs below are inferred automatically from reactions and complexes. Any citations are for those, not for the pair itself.

SLC26A3 catalyses a step that follows the step catalysed by CA1 [PMID 7574487, 11101628, 11172051, 11676494, 12759755, 14600151]; CA12 [PMID 7574487, 11101628, 11172051, 11676494, 12759755, 14600151]; CA13 [PMID 7574487, 11101628, 11172051, 11676494, 12759755, 14600151]; CA2 [PMID 7574487, 11101628, 11172051, 11676494, 12759755, 14600151]; CA3 [PMID 7574487, 11101628, 11172051, 11676494, 12759755, 14600151]; CA4 [PMID 7574487, 11101628, 11172051, 11676494, 12759755, 14600151]; CA7 [PMID 7574487, 11101628, 11172051, 11676494, 12759755, 14600151]; CA9 [PMID 7574487, 11101628, 11172051, 11676494, 12759755, 14600151]; RRM1 [PMID 12759755, 14722772]; RRM2 [PMID 12759755, 14722772]; RRM2B [PMID 12759755, 14722772]; SLC11A2 [PMID 11076394, 11076396, 12759755, 14579113]; SLC13A3 [PMID 11076394, 11076396, 12759755, 14579113]; SLC13A4 [PMID 10535998, 12759755, 15607730]; SLC4A1 [PMID 11302728, 12027221, 12759755, 14722772]; SLC4A10 [PMID 2594752, 3015590, 7506871, 7530501, 7683425, 7923606 and 14 more]; SLC4A2 [PMID 11302728, 12027221, 12759755, 14722772]; SLC4A7 [PMID 10993873, 11875267, 12759755, 14722772]; SLC4A8 [PMID 2594752, 3015590, 7506871, 7530501, 7683425, 7923606 and 15 more]; SLC4A9 [PMID 11302728, 12027221, 12759755, 14722772]; SLC7A9 [PMID 11076394, 11076396, 12759755, 14579113]; SLCO1A2 [PMID 8787677, 9007731, 9334206, 12507753, 12759755]; SLCO1B1 [PMID 9007731, 9334206, 10358072, 12507753, 12759755]; SLCO1C1 [PMID 9007731, 9334206, 12507753, 12759755]; SLCO2A1 [PMID 8787677, 9334206, 12507753, 12759755].
SLC26A3 catalyses a step that follows the step catalysed by SLCO2B1 [PMID 9007731, 9334206, 12507753, 12759755]; SLCO3A1 [PMID 8787677, 9007731, 9334206, 12507753, 12759755]; SLCO4A1 [PMID 8787677, 9007731, 9334206, 12507753, 12759755].
SLC26A3 catalyses a step that precedes the step catalysed by PAPSS1 [PMID 11931637, 12716056, 12759755]; PAPSS2 [PMID 11931637, 12716056, 12759755]; RRM1 [PMID 12759755, 14722772]; RRM2 [PMID 12759755, 14722772]; RRM2B [PMID 12759755, 14722772]; SLC11A2 [PMID 11076394, 11076396, 12759755, 14579113]; SLC13A3 [PMID 11076394, 11076396, 12759755, 14579113]; SLC13A4 [PMID 10535998, 12759755, 15607730]; SLC25A10 [PMID 4441366, 12759755, 14598172]; SLC4A1 [PMID 11302728, 12027221, 12759755, 14722772]; SLC4A10 [PMID 2594752, 3015590, 7506871, 7530501, 7683425, 7923606 and 12 more]; SLC4A2 [PMID 11302728, 12027221, 12759755, 14722772]; SLC4A7 [PMID 10993873, 11875267, 12759755, 14722772]; SLC4A8 [PMID 2594752, 3015590, 7506871, 7530501, 7683425, 7923606 and 13 more]; SLC4A9 [PMID 11302728, 12027221, 12759755, 14722772]; SLC7A9 [PMID 11076394, 11076396, 12759755, 14579113]; SLCO1A2 [PMID 8787677, 9007731, 9334206, 12507753, 12759755]; SLCO1B1 [PMID 9007731, 9334206, 10358072, 12507753, 12759755]; SLCO1C1 [PMID 9007731, 9334206, 12507753, 12759755]; SLCO2A1 [PMID 8787677, 9334206, 12507753, 12759755]; SLCO2B1 [PMID 9007731, 9334206, 12507753, 12759755]; SLCO3A1 [PMID 8787677, 9007731, 9334206, 12507753, 12759755]; SLCO4A1 [PMID 8787677, 9007731, 9334206, 12507753, 12759755]; STS [PMID 1606923, 2969800, 10049998, 11886493, 12759755]; UROD [PMID 4424886, 4441366, 5099217, 8329439, 10585886, 12759755 and 1 more].
SLC26A3 controls transport of the chemical hydrogencarbonate [PMID 2594752, 3015590, 7506871, 7530501, 7683425, 7923606 and 9 more]; oxalate(2-) [PMID 12759755]; sulfate [PMID 12759755].